S1PR1 (Homo sapiens): relations recorded in Comparative Toxicogenomics Database
This database curates links between chemicals and genes. Its gene-to-gene pairs are inferred by rule, often only because both genes are linked to the same chemical, so the cited papers may not show a direct effect.

S1PR1 controls expression of ABCB1 [PMID 19349368]; HGF [PMID 19349368]; IGF1 [PMID 19349368]; IL1B [PMID 32401414].
S1PR1 has its expression controlled by ESR2 [PMID 20404318]; SPHK2.
S1PR1 has its state changed by SPHK1 [PMID 8413613, 10463951, 11230698, 11709084, 11726541, 20600848 and 3 more].
S1PR1 is affected by 17beta-estradiol [PMID 20404318]; 2,3,7,8-tetrachlorodibenzodioxine [PMID 20106945, 21215274, 34747641]; 2-palmitoylglycerol [PMID 37199045]; 5-aza-2'-deoxycytidine [PMID 17189669]; Arsenic [PMID 21291286, 24675094]; Delta(9)-tetrahydrocannabinol [PMID 29691375]; N(alpha)-methyl-L-tryptophan [PMID 31054353]; S-(1,2-dichlorovinyl)-L-cysteine [PMID 35811015]; aflatoxin B1 [PMID 20106945, 27153756]; benzo[a]pyrene [PMID 21569818, 27901495, 30453624, 34015484]; cobalt dichloride [PMID 19320972, 24386269]; cyclosporin A [PMID 19770486, 20106945]; diallyl trisulfide [PMID 34995734]; entinostat [PMID 27188386]; fingolimod hydrochloride [PMID 24420784, 24859201]; fonofos [PMID 22847954]; lead(0) [PMID 28903495]; lipopolysaccharide [PMID 35811015]; methylisothiazolinone [PMID 31629900]; naphthalenes; nickel atom [PMID 24768652]; nickel sulfate [PMID 18832182, 22714537]; ochratoxin A [PMID 24356939]; parathion [PMID 22847954]; perfluorononanoic acid [PMID 32588087].
S1PR1 is affected by silver molecular entity [PMID 29703973]; simvastatin [PMID 18612546]; sirolimus [PMID 24356939]; sodium arsenite [PMID 22714537, 29301061]; sphingosine 1-phosphate [PMID 24399507]; sunitinib [PMID 31533062]; temozolomide [PMID 31758290]; terbufos [PMID 22847954]; testosterone [PMID 33359661]; trichostatin A [PMID 15901671, 17189669, 24935251]; valproic acid [PMID 15901671, 23179753, 27188386, 28001369, 29154799, 29261810].
S1PR1 is in a complex with HDAC1.